Glutathione metabolism in Shigella flexneri

Class: Sulfur metabolism

Member: Bifunctional glutathionylspermidine synthetase/amidase, gene gss (SF3035), UniProt P0AES1, EC 3.5.1.78, 6.3.1.8
  spermidine + glutathione + ATP = glutathionylspermidine + ADP + phosphate + H(+) [RHEA:21272]
  glutathionylspermidine + H2O = spermidine + glutathione [RHEA:17173]
  Regulation: When exposed to oxidative stress, Gsp amidase activity is transiently inhibited in vivo by oxidation of the catalytic Cys-59 thiol to sulfenic acid; this modification does not affect Gsp synthetase activity.
  Function: Catalyzes the formation of an amide bond between glutathione (GSH) and spermidine coupled with hydrolysis of ATP; also catalyzes the opposing reaction, i.e. the hydrolysis of glutathionylspermidine (Gsp) back to glutathione and spermidine. May act synergistically with glutaredoxin to regulate the redox environment and defend against oxidative damage.
